Curated chemical-gene interactions, Comparative Toxicogenomics Database
Organism: Bos taurus

Interactions in context:
- the compound binds to and results in decreased activity of HRH1 protein (PMID 15159029, 6869119)
- the compound inhibits the reaction [Pyrilamine binds to HRH1 protein] (PMID 15159029, 6869119)

Compound: Cimetidine (MeSH D002927)
